Pathway figure: Transcript profiling of genes in the phenylpropanoid and flavonoid biosynthetic pathways in cv
Paper: Regulation of Fig (Ficus carica L.) Fruit Color: Metabolomic and Transcriptomic Analyses of the Flavonoid Biosynthetic Pathway. Ziran Wang, et al. Front Plant Sci. 2017;8:1990. PMC5701927, F3

Caption: Transcript profiling of genes in the phenylpropanoid and flavonoid biosynthetic pathways in cv. “Green Peel” and “Purple Peel” at mature stages. GM, “Green Peel” mature fruit; PM, “Purple Peel” mature fruit. Grids with color-scale from light to dark represent RPKM values 0–10, 10–20, 20–40, 40–80, 80–160, 160–320, 320–640, 640–1,280, 1,280–2,560, and over 2,560, respectively. PAL, phenylalanine ammonia-lyase; C4H, cinnamic acid 4-hydroxylase; 4CL, 4-coumarate CoA ligase; CHS, chalcone synthase; CHI, chalcone isomerase; F3H, flavanone 3-hydroxylase; F3′H, flavanoid 3′-hydroxylase; DFR, dihydroflavonol 4-reductase; FR, flavanone 4-reductase; ANS/LDOX, anthocyanidin synthase/leucocyanidin oxygenase; UFGT, UDP glucose-flavonoid 3-O-glcosyl-transferase; FLS, flavonol synthesis; LAR, leucocyanidin reductase; ANR, anthocyanin reductase.
